Pathway figure: Schematic overview summarizing the functional significance and regulation of COX-2 in PDAC
Paper: Elevated COX-2 Expression Promotes Angiogenesis Through EGFR/p38-MAPK/Sp1-Dependent Signalling in Pancreatic Cancer. Hai Hu, et al. Sci Rep. 2017;7:470. PMC5428057, F6
Possible Homo sapiens genes, matched automatically to the figure's text: EGF, EGFR, GRB2, SP1

Caption: Schematic overview summarizing the functional significance and regulation of COX-2 in PDAC. Overactive EGFR phosphorylates Sp1 via a p38-MAPK signalling pathway. The highly activated Sp1 subsequently activates COX-2 transcription, leading to elevated COX-2 expression, which finally promotes the secretion of VEGF.
